Reaction: Glycine + 4-Trimethylammoniobutanal <-> 3-Hydroxy-N6,N6,N6-trimethyl-L-lysine (SABIO-RK)